MNXR173228: ATP:L-arabinose 1-phosphotransferase

Reaction: beta-L-arabinose 1-phosphate + H(+) + ADP = ATP + beta-L-arabinofuranose
Mass and charge balanced.
Compounds:
- beta-L-arabinose 1-phosphate (MNXM1105775; chebi:57521), C5H9O8P, charge -2, SMILES O=P([O-])([O-])O[C@H]1OC[C@H](O)[C@H](O)[C@H]1O
- H(+) (MNXM1; mnx:PROTON), H, charge 1, SMILES [H+]
- ADP (MNXM40333; chebi:456216), C10H12N5O10P2, charge -3, SMILES NC1=NC=NC2=C1N=CN2[C@@H]1O[C@H](COP(=O)([O-])OP(=O)([O-])[O-])[C@@H](O)[C@H]1O
- ATP (MNXM3; chebi:30616), C10H12N5O13P3, charge -4, SMILES NC1=NC=NC2=C1N=CN2[C@@H]1O[C@H](COP(=O)([O-])OP(=O)([O-])OP(=O)([O-])[O-])[C@@H](O)[C@H]1O
- beta-L-arabinofuranose (MNXM730690; chebi:28272), C5H10O5, charge 0, SMILES OC[C@@H]1O[C@H](O)[C@H](O)[C@H]1O
EC numbers: 2.7.1.46 (L-arabinokinase)

The same reaction in each source database:
- ModelSEED rxn15234 (ATP:L-arabinose 1-phosphotransferase; L-arabinokinase; L-arabinokinase (phosphorylating); R01754): ATP + beta-L-Arabinose = ADP + H+ + beta-L-Arabinose 1-phosphate
